nrdDG class III anaerobic ribonucleotide reductase activation complex
Organism: Escherichia coli K-12
Complex Portal accession: CPX-3821
Also called: alpha2beta2 heterotetramer
Assembly: Heterotetramer

Formation of this complex leads to the activation of the nrdD glycyl radical homodimer (CPX-3822) which catalyzes the conversion of ribonucleotides into the deoxyribonucleotides required for DNA synthesis and repair. nrdG generates an organic free radical, using S-adenosylmethionine and reduced flavodoxin as cosubstrates to produce 5'-deoxy-adenosine, nrdG then dissociates from the complex to leave the activated homodimer.

Properties: The complex is an alpha2beta2 heterotetramer. In its active form, the large alpha2 nrdD subunit contains an oxygen-sensitive glycyl radical, whereas the beta2 nrdG small protein harbors a [4Fe-4S] cluster that joins its two polypeptide chains. Formation of the glycyl radical in the inactive enzyme requires S-adenosylmethionine (AdoMet), dithiothreitol, K+, and either an enzymatic (reduced flavodoxin) or chemical (dithionite or 5-deazaflavin plus light) reducing system.

Gene Ontology: [formate-C-acetyltransferase]-activating enzyme activity (GO:0043365); ATP binding (GO:0005524); nucleobase-containing small molecule interconversion (GO:0015949); 2'-deoxyribonucleotide biosynthetic process (GO:0009265)

Components:
1. tetra-mu3-sulfido-tetrairon (CHEBI:49883)
2. S-adenosyl-L-methioninate (CHEBI:67040)
3. nrdG (Anaerobic ribonucleoside-triphosphate reductase-activating protein, UniProt P0A9N8), 2 copies
4. nrdD (Anaerobic ribonucleoside-triphosphate reductase, UniProt P28903), 2 copies

Evidence: physical interaction evidence used in manual assertion (ECO:0000353); intact:EBI-9165447
References: PMID 24809024, PMID 9305874